MNXR204150: reaction in the MetaNetX namespace

Reaction: adrenic acid [side 1] = adrenic acid [side 2]
Mass and charge balanced. Transport between compartments.
Compounds:
- adrenic acid (MNXM1560555; vmhM:adrn), C22H35O2, charge -1, SMILES CCCCC/C=C\CC=CC/C=C\C/C=C\CCCCCC(=O)[O-]

The same reaction in each source database:
- VMH ADRNt: adrenic acid [extracellular] => adrenic acid [cytosol]
- VMH HMR_9761: adrenic acid [lysosome] => adrenic acid [cytosol]
